Equation: (2E,6E)-farnesyl diphosphate = (+)-alpha-santalene + diphosphate
Left side:
- (2E,6E)-farnesyl diphosphate [2-trans,6-trans-farnesyl diphosphate(3−)]: CHEBI:175763; formula C15H25O7P2, charge -3; SMILES CC(C)=CCC/C(C)=C/CC/C(C)=C/COP(=O)([O-])OP(=O)([O-])[O-]
Right side:
- (+)-alpha-santalene [(+)-α-santalene]: CHEBI:61677; formula C15H24, charge 0; SMILES CC(C)=CCC[C@]1(C)[C@H]2C[C@@H]3[C@H](C2)[C@@]31C
- diphosphate [diphosphate(3−)]: CHEBI:33019; formula HO7P2, charge -3; SMILES O=P([O-])([O-])OP(=O)([O-])O
Reaction SMILES (left to right): CC(C)=CCC/C(C)=C/CC/C(C)=C/COP(=O)([O-])OP(=O)([O-])[O-]>>[H][C@@]12C[C@@]3([H])[C@@]([H])(C1)[C@@]3(C)[C@]2(C)CCC=C(C)C.O=P([O-])([O-])OP(=O)([O-])O
Status: approved, chemically balanced.

Enzymes curated in Swiss-Prot (3 proteins, 3 organisms):
- Santalum album (Indian sandalwood): (E3W202; experimental; PMID:21454632)
- Santalum austrocaledonicum (Sandalwood): (E3W203; experimental; PMID:21454632)
- Santalum spicatum (Australian sandalwood): (E3W204; experimental; PMID:21454632)

Literature: PMID:21454632

Enzyme classification: EC 4.2.3.82, alpha-santalene synthase
Cross-references: MetaCyc RXN-12493; KEGG R10733
Rhea entry RHEA:31435.
